Riboflavin metabolism in Staphylococcus aureus
Subsystem of Staphylococcus aureus N315 (BioModels MODEL2007150001), a genome-scale metabolic model of Staphylococcus aureus. It holds 10 reactions and 7 genes.
The model assigns no subsystems; reactions are grouped by the KEGG pathway of their KEGG reaction, so a group may be only a fragment of its pathway.

1. 5-amino-6-(5-phosphoribitylamino)uracil:NADP+ 1'-oxidoreductase, EC 1.1.1.193
   5-Amino-6-(5'-phospho-D-ribitylamino)uracil + NADP+ ⇌ 5-Amino-6-(5'-phosphoribosylamino)uracil + NADPH + H+  (cytosol)
   Genes: SA1589
   KEGG R03458

2. 2,5-Diamino-6-hydroxy-4-(5-phosphoribosylamino)-pyrimidine, EC 3.5.4.26
   2,5-Diamino-6-(5-phospho-D-ribosylamino)pyrimidin-4(3H)-one + H2O ⇌ 5-Amino-6-(5'-phosphoribosylamino)uracil + Ammonia  (cytosol)
   Genes: SA1589
   KEGG R03459

3. FMNH2:NAD+ oxidoreductase, EC 1.5.1.36, 1.5.1.39, 1.5.1.41, 1.5.1.42
   Reduced FMN + NAD+ ⇌ FMN + NADH + H+  (cytosol)
   KEGG R05705

4. FMNH2:NADP+ oxidoreductase, EC 1.5.1.38, 1.5.1.39, 1.5.1.-
   Reduced FMN + NADP+ ⇌ FMN + NADPH + H+  (cytosol)
   Genes: SA0328 or SA0367
   KEGG R05706

5. ATP:riboflavin 5'-phosphotransferase, EC 2.7.1.26
   ATP + Riboflavin ⇌ ADP + FMN  (cytosol)
   Genes: SA1115
   KEGG R00549

6. Riboflavin-5-phosphate phosphohydrolase (acid optimum), EC 3.1.3.2, 3.1.3.102
   FMN + H2O ⇌ Riboflavin + Orthophosphate  (cytosol)
   KEGG R00548

7. 6,7-Dimethyl-8-(1-D-ribityl)lumazine:6,7-dimethyl-8-(1-D-ribityl), EC 2.5.1.9
   2 6,7-Dimethyl-8-(D-ribityl)lumazine ⇌ Riboflavin + 5-Amino-6-(1-D-ribitylamino)uracil  (cytosol)
   Genes: SA1588
   KEGG R00066

8. pyrimidine phosphatase, EC 3.1.3.104
   5-Amino-6-(5'-phospho-D-ribitylamino)uracil + H2O ⇌ 5-Amino-6-(1-D-ribitylamino)uracil + Orthophosphate  (cytosol)
   Genes: SA0832
   KEGG R07280

9. ATP:FMN adenylyltransferase, EC 2.7.7.2
   ATP + FMN ⇌ Diphosphate + FAD  (cytosol)
   Genes: SA1115
   KEGG R00161

10. GTP 7,8-8,9-dihydrolase (pyrophosphate-forming), EC 3.5.4.25
   GTP + 3 H2O ⇌ Formate + 2,5-Diamino-6-(5-phospho-D-ribosylamino)pyrimidin-4(3H)-one + Diphosphate  (cytosol)
   Genes: SA1587
   KEGG R00425

Genes: SA1589, SA0328, SA0367, SA1588, SA1115, SA1587, SA0832